Subunit: TYMS
Organism: Homo sapiens

Complexes listed under this subunit:
1. TYMS x4 [PDB; PDB:6r2e, PDB:4o1x, PDB:1hzw, PDB:6qxh, PDB:1i00, PDB:1hvy, PDB:5x67, PDB:3hb8]